Polyprotein nsP1234 (UniProt P13888, HMDBP12394); also called P1234, Non-structural polyprotein

Organism: Ross river virus (STRAIN T48)
EC: 2.1.1.-, 2.7.7.-, 3.4.22.-, 3.6.1.15, 3.6.1.74, 3.6.4.13, 3.2.2.-, 2.7.7.19, 2.7.7.48
Specific function: Polyprotein P1234: Inactive precursor of the viral replicase, which is activated by cleavages carried out by the viral protease nsP2.The early replication complex formed by the polyprotein P123 and nsP4 synthesizes minus-strand RNAs (By similarity). As soon P123 is cleaved into mature proteins, the plus-strand RNAs synthesis begins (By similarity).The early replication complex formed by the polyprotein P123' and nsP4 synthesizes minus-strand RNAs (Probable). Polyprotein P123' is a short-lived polyprotein that accumulates during early stage of infection (Probable). As soon P123' is cleaved into mature proteins, the plus-strand RNAs synthesis begins (Probable).Seems to be essential for minus-strand RNAs and subgenomic 26S mRNAs synthesis (By similarity). Displays mono-ADP-ribosylhydrolase activity (Probable). ADP-ribosylation is a post-translational modification that controls various processes of the host cell and the virus probably needs to revert it for optimal viral replication (Probable). Binds proteins of FXR family and sequesters them into the viral RNA replication complexes thereby inhibiting the formation of host stress granules on viral mRNAs (Probable). The nsp3'-FXR complexes bind viral RNAs and probably orchestrate the assembly of viral replication complexes, thanks to the ability of FXR family members to self-assemble and bind DNA (Probable).Seems to be essential for minus-strand RNAs and subgenomic 26S mRNAs synthesis (By similarity). Displays mono-ADP-ribosylhydrolase activity (By similarity). ADP-ribosylation is a post-translational modification that controls various processes of the host cell and the virus probably needs to revert it for optimal viral replication (By similarity). Binds proteins of G3BP family and sequesters them into the viral RNA replication complexes thereby inhibiting the formation of host stress granules on viral mRNAs (By similarity). The nsp3-G3BP complexes bind viral RNAs and probably orchestrate the assembly of viral replication complexes, thanks to the ability of G3BP family members to self-assemble and bind DNA (By similarity).RNA dependent RNA polymerase (By similarity). Replicates genomic and antigenomic RNA by recognizing replications specific signals. The early replication complex formed by the polyprotein P123 and nsP4 synthesizes minus-strand RNAs (By similarity). The late replication complex composed of fully processed nsP1-nsP4 is responsible for the production of genomic and subgenomic plus-strand RNAs (By similarity).
Domains: A1pp; (PF01661), RdRP_2 (PF00978)

Gene Ontology:
Biological process: viral RNA genome replication; transcription, DNA-dependent
Cellular component: host cell cytoplasmic vesicle membrane; membrane
Molecular function: metal ion binding; hydrolase activity; RNA binding; nucleotide binding; RNA-directed RNA polymerase activity; polynucleotide adenylyltransferase activity

References:
PMID 6291034, PMID 2834873